Text mining of the figure suggests these Homo sapiens genes: CTNNB1, LRP6, LRP5, APC, CCND1, MMP7, BCL9

Caption: DDX3 is involved in Wnt/β-catenin pathway. When Wnt/β-catenin signaling is activated, the Wnt ligands bind to the Frizzled receptor and the co-receptor lipoprotein receptor related protein 5/6 (LRP5/6) in the membrane. Then, the Dishevelled (Dvl) gathers the cytoplasmic Axin and GSK3β into the membrane, and facilitate the activated β-catenin translocating from cytoplasm to nucleus. The nucleus β-catenin could interact with two major transcription factors, the T-cell factor (TCF) and lymphocyte enhancer factor (LEF), accompanied with several transcription co-activators, BCL9, CBP, p300, Pygo, to regulate multiple genes transcription. These downstream target genes mainly include Snail1, MMP7, PAI1, RAS, and Fibronectin. For the role of DDX3 in Wnt/β-catenin signaling, DDX3 could directly bind to CK1ε, stimulate its kinase activity and further promote the phosphorylation of the scaffold protein Dvl, so as to facilitate β-catenin translocating into the nucleus. Moreover, up-regulation of DDX3 expression contributes to the induction of TCF reporter activity and the elevation of mRNA expression levels of TCF-regulated downstream genes, such as c-MYC, AXIN2, CCND1 and BIRC5A.
Paper: Multifunctional DDX3: dual roles in various cancer development and its related signaling pathways. Luqing Zhao, et al. Am J Cancer Res. 2016;6(2):387-402. PMC4859668, Figure 3
Pathway figure: DDX3 is involved in Wnt/Beta-catenin pathway
